The Pseudomonas aeruginosa Hol Holin (Hol Holin) Family (TC 1.E.20)

Transporter Classification Database family. Class 1: Channels/Pores; subclass 1.E: Holins. Superfamily: Holin Holin III Superfamily. 6 transport systems.

1.E.20.1.1  Holin, Hol (Nakayama et al. 2000)
Example: Hol of Pseudomonas aeruginosa PAO1 [Proteobacteria]
Protein: Q9S583 - Hol - Pseudomonas aeruginosa - 3 TMS - Cell outer membrane / Lipid-anchor
PMIDs: 11069649

1.E.20.1.2  Pyocin R2_PP holin
Example: Pyocin R2-PP holin of Pseudomonas aeruginosa [Proteobacteria]
Protein: G4LMD2 - Pyocin R2_PP, holin - Pseudomonas aeruginosa NCGM2.S1 - 3 TMS

1.E.20.1.3  SH3 type 3 domain-containing protein
Example: SHE type 3 domain-containing protein of Brucella sp. [Proteobacteria]
Protein: D6LPI2 - SH3 type 3 domain-containing protein - Brucella sp. NVSL 07-0026 - 3 TMS

1.E.20.1.4  Holin of 115 aas and 3 TMSs, pyocin R2 holin. Functions in DNA release within biofilms (Wang et al. 2016). A gene cluster encoding a bacteriophage-derived pyocin and its lysis cassette was upregulated in phenozine producing strains. A holin encoded in this gene cluster was found to contribute to the release of eDNA in biofilm matrices, demonstrating that the influence of the phenozine, 2-OH-PCA, on eDNA production is due in part to cell autolysis as a result of pyocin production and release (Wang et al. 2016).
Example: Holin of Pseudomonas chlororaphis
Protein: J2YPD8 - Pyocin R2, holin - Pseudomonas chlororaphis subsp. aureofaciens 30-84 - 3 TMS

1.E.20.1.5  Uncharacterized protein of 104 aas and 2 or 3 TMSs
Example: UP of Candidatus Pacearchaeota archaeon [Archaea]
Protein: PIN93264.1 - hypothetical protein COU56_03760 - Candidatus Pacearchaeota archaeon CG10_big_fil_rev_8_21_14_0_10_31_9 - 3 TMS

1.E.20.1.6  Uncharacterized protein of 104 aas and 3 TMSs.
Example: UP of Methanofollis liminatans [Archaea, Euryarchaeota]
Protein: EJG08371.1 - hypothetical protein Metli_2434 - Methanofollis liminatans DSM 4140 - 3 TMS